The effects of thyroid hormones on the activity and expression level of eNOS in vascular endothelial cells
Changes in Endothelial Nitric Oxide Production in Systemic Vessels during Early Ontogenesis—A Key Mechanism for the Perinatal Adaptation of the Circulatory System. Dina K. Gaynullina, et al. Int J Mol Sci. 2019 Mar;20(6):1421. PMC6472151, F1

The effects of thyroid hormones on the activity and expression level of eNOS in vascular endothelial cells. Thyroxin (T4) is converted to its active form triiodothyronine (T3) by deiodinase 2 (Dio2). A rapid non-genomic action of thyroid hormones can occur upon binding T3 to the TRα and/or T4 to integrin receptors, which both can activate the PI3/Akt-kinase signaling pathway, causing phosphorylation at the serine-1177 site and activation of eNOS. The long-term genomic effects of thyroid hormones occur upon binding of T3 to TRα receptors, which triggers expression of eNOS mRNA.

Automatic matches of the figure's words to Homo sapiens gene names (unchecked): DIO2, TRA, PI3
